A mathematical model (Homo sapiens)

62. mw3e76b10b_5420_4828_8c70_b91b767132d0: Ab_IL6 [liver] => (nothing)
   modifier: Ab_IL6 [liver]
   rate = mw88ca8d9a_f5cf_41bf_9d9d_fc48f6e1a19e * Function_for_mw3e76b10b_5420_4828_8c70_b91b767132d0(mw88ca8d9a_f5cf_41bf_9d9d_fc48f6e1a19e, mwbd1d5bc3_d4b9_4aec_9b86_6f776da20a30, mwf405687b_7401_44ec_a0d6_4a2b35c13e8a)
63. mw5d9fcd0c_ca08_4444_b509_2ea4777e0025: Ab_sR_IL6 [liver] => (nothing)
   modifier: Ab_sR_IL6 [liver]
   rate = mw88ca8d9a_f5cf_41bf_9d9d_fc48f6e1a19e * Function_for_mw5d9fcd0c_ca08_4444_b509_2ea4777e0025(mw1d9426a3_e1e9_49e0_ad77_eb6833be398a, mw88ca8d9a_f5cf_41bf_9d9d_fc48f6e1a19e, mwbd1d5bc3_d4b9_4aec_9b86_6f776da20a30)
64. mw131e3c9d_e77d_48c0_bdbb_77b2c10aaf3d: Ab [serum] <=> Ab [liver]
   modifiers: Ab [serum], Ab [liver]
   rate = mw640ca705_e089_4c64_a5f4_9562317e8c76 * mwf345ed7a_0622_403c_b816_c8749a2c9ded - mw43ccad8c_cabf_4eaf_90d5_e06ae43be2cb * mw3667a5e1_02c9_44a0_acb4_b0431faa822d
65. mw14940d1f_6a1f_47cb_8170_801ba645f4c1: Ab [serum] <=> Ab [gut]
   modifiers: Ab [serum], Ab [gut]
   rate = mw9f83bdd3_3aa1_47ff_abd6_54e5ce60704a * mwf345ed7a_0622_403c_b816_c8749a2c9ded - mwa071fdbe_d498_4620_a7a4_940aa31c8161 * mwf7796221_1fea_4274_a93e_c00adbf5778c
66. mwa2f4d966_ae2c_4ed2_b522_12755f12ff15: Ab_IL6 [serum] <=> Ab_IL6 [liver]
   modifiers: Ab_IL6 [serum], Ab_IL6 [liver]
   rate = mw640ca705_e089_4c64_a5f4_9562317e8c76 * mw1da111f2_a036_4392_8512_015005bdcbb7 - mw43ccad8c_cabf_4eaf_90d5_e06ae43be2cb * mwf405687b_7401_44ec_a0d6_4a2b35c13e8a
67. mwb62106e7_e959_4a1d_9a00_b36d4e19a48f: Ab_sR_IL6 [serum] <=> Ab_sR_IL6 [liver]
   modifiers: Ab_sR_IL6 [serum], Ab_sR_IL6 [liver]
   rate = mw640ca705_e089_4c64_a5f4_9562317e8c76 * mwa2d8dd1c_bb9a_4552_8738_e24671651c1d - mw43ccad8c_cabf_4eaf_90d5_e06ae43be2cb * mw1d9426a3_e1e9_49e0_ad77_eb6833be398a
68. mw700e677e_d3b6_4a97_991f_279605a9abeb: Ab_IL6 [serum] <=> Ab_IL6 [gut]
   modifiers: Ab_IL6 [serum], Ab_IL6 [gut]
   rate = mw9f83bdd3_3aa1_47ff_abd6_54e5ce60704a * mw1da111f2_a036_4392_8512_015005bdcbb7 - mwa071fdbe_d498_4620_a7a4_940aa31c8161 * mw5d764bb8_5693_4ac8_9557_f65992cc5eb0
69. mwad648b6c_45ca_4f41_9747_06db1f6060fc: Ab_sR_IL6 [serum] <=> Ab_sR_IL6 [gut]
   modifiers: Ab_sR_IL6 [serum], Ab_sR_IL6 [gut]
   rate = mw9f83bdd3_3aa1_47ff_abd6_54e5ce60704a * mwa2d8dd1c_bb9a_4552_8738_e24671651c1d - mwa071fdbe_d498_4620_a7a4_940aa31c8161 * mw2f3d48e0_c9c4_4a0e_aca3_9241eb573296
70. mw2ae288ab_7d03_4a84_a024_c711ad2b77e6: Ab [liver] => (nothing)
   modifier: Ab [liver]
   rate = mw88ca8d9a_f5cf_41bf_9d9d_fc48f6e1a19e * Function_for_mw2ae288ab_7d03_4a84_a024_c711ad2b77e6(mw3667a5e1_02c9_44a0_acb4_b0431faa822d, mw88ca8d9a_f5cf_41bf_9d9d_fc48f6e1a19e, mwbd1d5bc3_d4b9_4aec_9b86_6f776da20a30)
71. mw9629d028_fcc0_4886_9e4d_36eecdb0381d: Ab [gut] => (nothing)
   modifier: Ab [gut]
   rate = mwe9501423_9fb4_494b_b5b6_288f3fcb17b5 * Function_for_mw9629d028_fcc0_4886_9e4d_36eecdb0381d(mwbd1d5bc3_d4b9_4aec_9b86_6f776da20a30, mwe9501423_9fb4_494b_b5b6_288f3fcb17b5, mwf7796221_1fea_4274_a93e_c00adbf5778c)

Rules and equations
- CRP_Suppression___ = (mw114aa90f_5f5b_4fe8_9406_361c8489b6a1 - Metabolite_3) / (Metabolite_3 / (-100))
- mwd5313618_89eb_4c8c_bc82_66f10f966349 = mw92d854a7_8aaf_458e_b5e2_20a63ce9b654 * mw39c2e431_fdc3_4964_be29_6ca856620b1b / (mw08950572_81b0_4570_b2e4_b9c3462c1425 + mw39c2e431_fdc3_4964_be29_6ca856620b1b)
- mw0083d743_836f_4238_a17f_4602193d5bc0 = mw92d854a7_8aaf_458e_b5e2_20a63ce9b654 * mw48867e93_f170_44e8_ac7a_185b23e1bf3b / (mw08950572_81b0_4570_b2e4_b9c3462c1425 + mw48867e93_f170_44e8_ac7a_185b23e1bf3b)

Functions
- Function_for_reaction_14(kRsynth, mw88ca8d9a_f5cf_41bf_9d9d_fc48f6e1a19e) = kRsynth / mw88ca8d9a_f5cf_41bf_9d9d_fc48f6e1a19e
- Function_for_reaction_43(mw48867e93_f170_44e8_ac7a_185b23e1bf3b, mwd36b0261_2480_4cab_9222_2cf8fb0e65dc, mwe9501423_9fb4_494b_b5b6_288f3fcb17b5, mwfd291862_195f_4979_94b5_b4e5ae1b7d52) = mwd36b0261_2480_4cab_9222_2cf8fb0e65dc * mw48867e93_f170_44e8_ac7a_185b23e1bf3b / (mwfd291862_195f_4979_94b5_b4e5ae1b7d52 + mw48867e93_f170_44e8_ac7a_185b23e1bf3b) / mwe9501423_9fb4_494b_b5b6_288f3fcb17b5
- Function_for_reaction_42(mw2b255f94_8018_4b99_bde8_918eeac45446, mw6cce2109_0e32_4dd9_98ec_41173e8ef07d, mw9442cd0e_4d7c_4ba6_a695_f84919bdf569, mwe8fc1900_f07d_468b_b5c8_15400a583c3d, mwe9501423_9fb4_494b_b5b6_288f3fcb17b5) = mw9442cd0e_4d7c_4ba6_a695_f84919bdf569 * mw6cce2109_0e32_4dd9_98ec_41173e8ef07d * mw2b255f94_8018_4b99_bde8_918eeac45446 / (mwe8fc1900_f07d_468b_b5c8_15400a583c3d + mw2b255f94_8018_4b99_bde8_918eeac45446) / mwe9501423_9fb4_494b_b5b6_288f3fcb17b5
- Function_for_reaction_16(kRAct, mw88ca8d9a_f5cf_41bf_9d9d_fc48f6e1a19e, mwd2d9d93a_3bd1_4f17_bac1_baba9ef2d55a) = kRAct * mwd2d9d93a_3bd1_4f17_bac1_baba9ef2d55a / mw88ca8d9a_f5cf_41bf_9d9d_fc48f6e1a19e
- Function_for_mwa812f08f_1035_42bd_82d2_72d691308f88(kRLOff, kRLOn, mw0adf3eb4_a196_4c48_b10d_4e9e9faaf9e1, mw2e464cf3_a09c_4b7c_9f3c_06720016a48e, mw4638f126_8cb8_4021_ab41_6ae195743ba0, mw88ca8d9a_f5cf_41bf_9d9d_fc48f6e1a19e) = (kRLOn * mw2e464cf3_a09c_4b7c_9f3c_06720016a48e * mw0adf3eb4_a196_4c48_b10d_4e9e9faaf9e1 - kRLOff * mw4638f126_8cb8_4021_ab41_6ae195743ba0) / mw88ca8d9a_f5cf_41bf_9d9d_fc48f6e1a19e
- Function_for_mw4a00a3a4_778f_4952_8100_2dc3cc2b7046(kRdeg, mw80848184_e2dd_47ce_86d7_7a21479342bd, mw88ca8d9a_f5cf_41bf_9d9d_fc48f6e1a19e) = kRdeg * mw80848184_e2dd_47ce_86d7_7a21479342bd / mw88ca8d9a_f5cf_41bf_9d9d_fc48f6e1a19e
- Function_for_reaction_5(kCRPDecay, mw114aa90f_5f5b_4fe8_9406_361c8489b6a1, mw53ffe9e6_beef_45c4_90a5_a79197ed506e) = kCRPDecay * mw114aa90f_5f5b_4fe8_9406_361c8489b6a1 / mw53ffe9e6_beef_45c4_90a5_a79197ed506e
- Function_for_reaction_10(mw39c2e431_fdc3_4964_be29_6ca856620b1b, mw88ca8d9a_f5cf_41bf_9d9d_fc48f6e1a19e, mwd36b0261_2480_4cab_9222_2cf8fb0e65dc, mwfd291862_195f_4979_94b5_b4e5ae1b7d52) = mwd36b0261_2480_4cab_9222_2cf8fb0e65dc * mw39c2e431_fdc3_4964_be29_6ca856620b1b / (mwfd291862_195f_4979_94b5_b4e5ae1b7d52 + mw39c2e431_fdc3_4964_be29_6ca856620b1b) / mw88ca8d9a_f5cf_41bf_9d9d_fc48f6e1a19e
- Function_for_reaction_4(kIL6Decay, mw53ffe9e6_beef_45c4_90a5_a79197ed506e, mwf626e95e_543f_41e4_aad4_c6bf60ab345b) = kIL6Decay * mwf626e95e_543f_41e4_aad4_c6bf60ab345b / mw53ffe9e6_beef_45c4_90a5_a79197ed506e
- Function_for_reaction_1(kRLOff, kRLOn, mw03db56ac_8dc6_4931_ae82_fef706d2ee3d, mw30ae63db_6cd3_4b6f_93ad_3350cd360bcc, mw53ffe9e6_beef_45c4_90a5_a79197ed506e, mwf626e95e_543f_41e4_aad4_c6bf60ab345b) = (kRLOn * mw30ae63db_6cd3_4b6f_93ad_3350cd360bcc * mwf626e95e_543f_41e4_aad4_c6bf60ab345b - kRLOff * mw03db56ac_8dc6_4931_ae82_fef706d2ee3d) / mw53ffe9e6_beef_45c4_90a5_a79197ed506e
- Function_for_reaction_11(kRint, mw7d86cc23_a1af_44c3_bdb9_71e9b1bb2a83, mw88ca8d9a_f5cf_41bf_9d9d_fc48f6e1a19e) = kRint * mw7d86cc23_a1af_44c3_bdb9_71e9b1bb2a83 / mw88ca8d9a_f5cf_41bf_9d9d_fc48f6e1a19e
- Function_for_mw6db30657_4e56_4c3a_8575_9c67393dde4f(kRsynth, mwe9501423_9fb4_494b_b5b6_288f3fcb17b5) = kRsynth / mwe9501423_9fb4_494b_b5b6_288f3fcb17b5
- Function_for_reaction_9(mw0eb6c959_d408_45a0_a450_928b8c5876bb, mw42054cd7_17af_46da_970c_7f99151906ad, mw88ca8d9a_f5cf_41bf_9d9d_fc48f6e1a19e, mw9442cd0e_4d7c_4ba6_a695_f84919bdf569, mwe8fc1900_f07d_468b_b5c8_15400a583c3d) = mw9442cd0e_4d7c_4ba6_a695_f84919bdf569 * mw0eb6c959_d408_45a0_a450_928b8c5876bb * mw42054cd7_17af_46da_970c_7f99151906ad / (mwe8fc1900_f07d_468b_b5c8_15400a583c3d + mw42054cd7_17af_46da_970c_7f99151906ad) / mw88ca8d9a_f5cf_41bf_9d9d_fc48f6e1a19e
- Function_for_reaction_15(kRdeg, mw10315fa3_6f13_4618_bda8_a8694bd3c374, mw88ca8d9a_f5cf_41bf_9d9d_fc48f6e1a19e) = kRdeg * mw10315fa3_6f13_4618_bda8_a8694bd3c374 / mw88ca8d9a_f5cf_41bf_9d9d_fc48f6e1a19e
- Function_for_mwff2ebcf1_dcf1_47b9_9cac_7306fc6f7f76(mw53ffe9e6_beef_45c4_90a5_a79197ed506e, mw65c85954_5ca0_4df2_9e22_ff2aa3fbe3f1) = mw65c85954_5ca0_4df2_9e22_ff2aa3fbe3f1 / mw53ffe9e6_beef_45c4_90a5_a79197ed506e
- Function_for_reaction_3(kIL6Synth, mw53ffe9e6_beef_45c4_90a5_a79197ed506e) = kIL6Synth / mw53ffe9e6_beef_45c4_90a5_a79197ed506e
- Function_for_reaction_2(kgp130Off, kgp130On, mw03db56ac_8dc6_4931_ae82_fef706d2ee3d, mw53ffe9e6_beef_45c4_90a5_a79197ed506e, mw810ff751_fa4e_4143_bd50_169b3e325e1e, mwbbbce920_e8dd_4320_9386_fc94bfb2fc99) = (kgp130On * mw03db56ac_8dc6_4931_ae82_fef706d2ee3d * mwbbbce920_e8dd_4320_9386_fc94bfb2fc99 - kgp130Off * mw810ff751_fa4e_4143_bd50_169b3e325e1e) / mw53ffe9e6_beef_45c4_90a5_a79197ed506e
- Function_for_reaction_7(kRLOff, kRLOn, mw0adf3eb4_a196_4c48_b10d_4e9e9faaf9e1, mw10315fa3_6f13_4618_bda8_a8694bd3c374, mw7d86cc23_a1af_44c3_bdb9_71e9b1bb2a83, mw88ca8d9a_f5cf_41bf_9d9d_fc48f6e1a19e) = (kRLOn * mw10315fa3_6f13_4618_bda8_a8694bd3c374 * mw0adf3eb4_a196_4c48_b10d_4e9e9faaf9e1 - kRLOff * mw7d86cc23_a1af_44c3_bdb9_71e9b1bb2a83) / mw88ca8d9a_f5cf_41bf_9d9d_fc48f6e1a19e
- Function_for_reaction_6(kgp130Off, kgp130On, mw4638f126_8cb8_4021_ab41_6ae195743ba0, mw80848184_e2dd_47ce_86d7_7a21479342bd, mw88ca8d9a_f5cf_41bf_9d9d_fc48f6e1a19e, mwd2d9d93a_3bd1_4f17_bac1_baba9ef2d55a) = (kgp130On * mw4638f126_8cb8_4021_ab41_6ae195743ba0 * mw80848184_e2dd_47ce_86d7_7a21479342bd - kgp130Off * mwd2d9d93a_3bd1_4f17_bac1_baba9ef2d55a) / mw88ca8d9a_f5cf_41bf_9d9d_fc48f6e1a19e
- Function_for_mwab0012ac_e5f2_4904_9893_820fd210402e(mw862f1480_c60c_4863_a565_b2c1c77e238e, mw88ca8d9a_f5cf_41bf_9d9d_fc48f6e1a19e, mwd5313618_89eb_4c8c_bc82_66f10f966349) = mw862f1480_c60c_4863_a565_b2c1c77e238e * mwd5313618_89eb_4c8c_bc82_66f10f966349 / mw88ca8d9a_f5cf_41bf_9d9d_fc48f6e1a19e
- Function_for_mw6f470e13_f0e4_4294_83d8_59dd5670d10c(kRdeg, mw8c9107e6_f51d_442d_b2dc_2bfdbb8482ca, mwe9501423_9fb4_494b_b5b6_288f3fcb17b5) = kRdeg * mw8c9107e6_f51d_442d_b2dc_2bfdbb8482ca / mwe9501423_9fb4_494b_b5b6_288f3fcb17b5
- Function_for_mw4c099d5c_200f_474e_8ec1_59e9223a8afd(kRLOff, kRLOn, mw2c9b0499_3325_4394_8af3_bbf653a944a0, mw7becb5fe_8da8_4285_a821_0d77ad811b62, mwd31f52cc_04e7_40e0_885f_c7b2d9e62215, mwe9501423_9fb4_494b_b5b6_288f3fcb17b5) = (kRLOn * mwd31f52cc_04e7_40e0_885f_c7b2d9e62215 * mw2c9b0499_3325_4394_8af3_bbf653a944a0 - kRLOff * mw7becb5fe_8da8_4285_a821_0d77ad811b62) / mwe9501423_9fb4_494b_b5b6_288f3fcb17b5
- Function_for_reaction_8(kgp130Off, kgp130On, mw7d86cc23_a1af_44c3_bdb9_71e9b1bb2a83, mw80848184_e2dd_47ce_86d7_7a21479342bd, mw88ca8d9a_f5cf_41bf_9d9d_fc48f6e1a19e, mwd2d9d93a_3bd1_4f17_bac1_baba9ef2d55a) = (kgp130On * mw7d86cc23_a1af_44c3_bdb9_71e9b1bb2a83 * mw80848184_e2dd_47ce_86d7_7a21479342bd - kgp130Off * mwd2d9d93a_3bd1_4f17_bac1_baba9ef2d55a) / mw88ca8d9a_f5cf_41bf_9d9d_fc48f6e1a19e
- Function_for_reaction_45(mw6cce2109_0e32_4dd9_98ec_41173e8ef07d, mwe9501423_9fb4_494b_b5b6_288f3fcb17b5, mwf44f7f27_5bb1_4c7f_8964_560fa5e1743a) = mwf44f7f27_5bb1_4c7f_8964_560fa5e1743a * mw6cce2109_0e32_4dd9_98ec_41173e8ef07d / mwe9501423_9fb4_494b_b5b6_288f3fcb17b5
- Function_for_mw64df7c9e_35da_4c7f_be56_c5dabfb060b6(mw1667a8e0_9d20_4e59_ba51_596148aba787, mw6cce2109_0e32_4dd9_98ec_41173e8ef07d, mwe9501423_9fb4_494b_b5b6_288f3fcb17b5, mwfcf06900_5f2f_4bb3_bb1f_12023612b8a8) = mw1667a8e0_9d20_4e59_ba51_596148aba787 * mw6cce2109_0e32_4dd9_98ec_41173e8ef07d / (mwfcf06900_5f2f_4bb3_bb1f_12023612b8a8 + mw6cce2109_0e32_4dd9_98ec_41173e8ef07d) / mwe9501423_9fb4_494b_b5b6_288f3fcb17b5
- Function_for_mwb675e13a_26c0_4b18_a8c3_0f5a62090ba4(mw0eb6c959_d408_45a0_a450_928b8c5876bb, mw1667a8e0_9d20_4e59_ba51_596148aba787, mw88ca8d9a_f5cf_41bf_9d9d_fc48f6e1a19e, mwfcf06900_5f2f_4bb3_bb1f_12023612b8a8) = mw1667a8e0_9d20_4e59_ba51_596148aba787 * mw0eb6c959_d408_45a0_a450_928b8c5876bb / (mwfcf06900_5f2f_4bb3_bb1f_12023612b8a8 + mw0eb6c959_d408_45a0_a450_928b8c5876bb) / mw88ca8d9a_f5cf_41bf_9d9d_fc48f6e1a19e
- Function_for_reaction_12(kRint, mw88ca8d9a_f5cf_41bf_9d9d_fc48f6e1a19e, mwd2d9d93a_3bd1_4f17_bac1_baba9ef2d55a) = kRint * mwd2d9d93a_3bd1_4f17_bac1_baba9ef2d55a / mw88ca8d9a_f5cf_41bf_9d9d_fc48f6e1a19e
- Function_for_reaction_13(mw0eb6c959_d408_45a0_a450_928b8c5876bb, mw88ca8d9a_f5cf_41bf_9d9d_fc48f6e1a19e, mwf44f7f27_5bb1_4c7f_8964_560fa5e1743a) = mwf44f7f27_5bb1_4c7f_8964_560fa5e1743a * mw0eb6c959_d408_45a0_a450_928b8c5876bb / mw88ca8d9a_f5cf_41bf_9d9d_fc48f6e1a19e
- Function_for_reaction_44(kRint, mw824bc3d4_1ac3_4912_9b51_8f14ff1c96b9, mwe9501423_9fb4_494b_b5b6_288f3fcb17b5) = kRint * mw824bc3d4_1ac3_4912_9b51_8f14ff1c96b9 / mwe9501423_9fb4_494b_b5b6_288f3fcb17b5
- Function_for_reaction_46(kRAct, mw824bc3d4_1ac3_4912_9b51_8f14ff1c96b9, mwe9501423_9fb4_494b_b5b6_288f3fcb17b5) = kRAct * mw824bc3d4_1ac3_4912_9b51_8f14ff1c96b9 / mwe9501423_9fb4_494b_b5b6_288f3fcb17b5
- Function_for_mw432fde6e_59ab_47f0_9fb1_086433a602e3(mw53ffe9e6_beef_45c4_90a5_a79197ed506e, mwc4c58db7_5535_4590_aaa5_bbc8ed53cdab) = mwc4c58db7_5535_4590_aaa5_bbc8ed53cdab / mw53ffe9e6_beef_45c4_90a5_a79197ed506e
- Function_for_mw8be158f1_ea81_45bf_80d4_6e31cd83fe6c(kgp130Off, kgp130On, mw6335d5d7_c7b0_4bc0_b883_f7ee4915c2c3, mw7becb5fe_8da8_4285_a821_0d77ad811b62, mwd65b5b39_dc1b_4e77_a999_67277a880e5e, mwe9501423_9fb4_494b_b5b6_288f3fcb17b5) = (kgp130On * mwd65b5b39_dc1b_4e77_a999_67277a880e5e * mw7becb5fe_8da8_4285_a821_0d77ad811b62 - kgp130Off * mw6335d5d7_c7b0_4bc0_b883_f7ee4915c2c3) / mwe9501423_9fb4_494b_b5b6_288f3fcb17b5
- Function_for_mwd77df15b_fed7_41a8_a3d6_b0f6c590c5f6(kgp130Off, kgp130On, mw147d30ec_478e_4090_b496_128a131d29eb, mw4638f126_8cb8_4021_ab41_6ae195743ba0, mw88ca8d9a_f5cf_41bf_9d9d_fc48f6e1a19e, mwab41493c_6349_45f1_a226_3030cfed0e06) = (kgp130On * mw4638f126_8cb8_4021_ab41_6ae195743ba0 * mw147d30ec_478e_4090_b496_128a131d29eb - kgp130Off * mwab41493c_6349_45f1_a226_3030cfed0e06) / mw88ca8d9a_f5cf_41bf_9d9d_fc48f6e1a19e
- Function_for_mw41c27823_d7ee_4554_9eac_3d5beec8e854(mw30ae63db_6cd3_4b6f_93ad_3350cd360bcc, mw53ffe9e6_beef_45c4_90a5_a79197ed506e, mw88a75379_f9a1_4acc_baeb_94c32bb736a5) = mw88a75379_f9a1_4acc_baeb_94c32bb736a5 * mw30ae63db_6cd3_4b6f_93ad_3350cd360bcc / mw53ffe9e6_beef_45c4_90a5_a79197ed506e
- Function_for_mw50c6744c_e883_4612_8663_e38750cbad1b(mw1f41474c_c399_4a60_a53a_9926dd092e8d, mw53ffe9e6_beef_45c4_90a5_a79197ed506e) = mw1f41474c_c399_4a60_a53a_9926dd092e8d / mw53ffe9e6_beef_45c4_90a5_a79197ed506e
- Function_for_mwb6a99eb5_ea4c_4733_98dd_1daf5ec6b0db(mw53ffe9e6_beef_45c4_90a5_a79197ed506e, mwbbbce920_e8dd_4320_9386_fc94bfb2fc99, mwbcb5a310_9b67_405e_89ec_43d25e8cc93d) = mwbcb5a310_9b67_405e_89ec_43d25e8cc93d * mwbbbce920_e8dd_4320_9386_fc94bfb2fc99 / mw53ffe9e6_beef_45c4_90a5_a79197ed506e
- Function_for_mw391f3b8e_5649_4851_b2e2_782cb3e015b6(kRsynth, mw88ca8d9a_f5cf_41bf_9d9d_fc48f6e1a19e) = kRsynth / mw88ca8d9a_f5cf_41bf_9d9d_fc48f6e1a19e
- Function_for_mw5d9fcd0c_ca08_4444_b509_2ea4777e0025(mw1d9426a3_e1e9_49e0_ad77_eb6833be398a, mw88ca8d9a_f5cf_41bf_9d9d_fc48f6e1a19e, mwbd1d5bc3_d4b9_4aec_9b86_6f776da20a30) = mwbd1d5bc3_d4b9_4aec_9b86_6f776da20a30 * mw1d9426a3_e1e9_49e0_ad77_eb6833be398a / mw88ca8d9a_f5cf_41bf_9d9d_fc48f6e1a19e
- Function_for_mw1ce0c484_681f_4d85_8ffe_392d0c100cfa(mwa8d72918_f6c2_4d81_bf3b_fc2b464d5e69, mwe9501423_9fb4_494b_b5b6_288f3fcb17b5) = mwa8d72918_f6c2_4d81_bf3b_fc2b464d5e69 / mwe9501423_9fb4_494b_b5b6_288f3fcb17b5
- Function_for_mwf913ea0b_785a_4701_ac91_b18ab5dd5a89(mw06241335_b5f2_47ed_bdcc_ef77b68a2b98, mw2c9b0499_3325_4394_8af3_bbf653a944a0, mwe9501423_9fb4_494b_b5b6_288f3fcb17b5) = mw06241335_b5f2_47ed_bdcc_ef77b68a2b98 * mw2c9b0499_3325_4394_8af3_bbf653a944a0 / mwe9501423_9fb4_494b_b5b6_288f3fcb17b5
- Function_for_mw71d90b81_8211_4039_8807_12a7fe03206c(mw114aa90f_5f5b_4fe8_9406_361c8489b6a1, mw53ffe9e6_beef_45c4_90a5_a79197ed506e, mw5832a2dc_ee18_44df_aa59_ccb21cb74df2) = mw5832a2dc_ee18_44df_aa59_ccb21cb74df2 * mw114aa90f_5f5b_4fe8_9406_361c8489b6a1 / mw53ffe9e6_beef_45c4_90a5_a79197ed506e
- Function_for_mw30abb016_4300_4f40_a1b3_f865d0a45707(mw1da111f2_a036_4392_8512_015005bdcbb7, mw53ffe9e6_beef_45c4_90a5_a79197ed506e, mwbd1d5bc3_d4b9_4aec_9b86_6f776da20a30) = mwbd1d5bc3_d4b9_4aec_9b86_6f776da20a30 * mw1da111f2_a036_4392_8512_015005bdcbb7 / mw53ffe9e6_beef_45c4_90a5_a79197ed506e
- Function_for_mwba7f4605_8571_439b_b3ab_eb0b43808db8(mw53ffe9e6_beef_45c4_90a5_a79197ed506e, mwbd1d5bc3_d4b9_4aec_9b86_6f776da20a30, mwf345ed7a_0622_403c_b816_c8749a2c9ded) = mwbd1d5bc3_d4b9_4aec_9b86_6f776da20a30 * mwf345ed7a_0622_403c_b816_c8749a2c9ded / mw53ffe9e6_beef_45c4_90a5_a79197ed506e
- Function_for_mw8b4e96ed_0bcc_4ad6_b560_366e173a6e6b(mw5d764bb8_5693_4ac8_9557_f65992cc5eb0, mwbd1d5bc3_d4b9_4aec_9b86_6f776da20a30, mwe9501423_9fb4_494b_b5b6_288f3fcb17b5) = mwbd1d5bc3_d4b9_4aec_9b86_6f776da20a30 * mw5d764bb8_5693_4ac8_9557_f65992cc5eb0 / mwe9501423_9fb4_494b_b5b6_288f3fcb17b5
- Function_for_mw3e76b10b_5420_4828_8c70_b91b767132d0(mw88ca8d9a_f5cf_41bf_9d9d_fc48f6e1a19e, mwbd1d5bc3_d4b9_4aec_9b86_6f776da20a30, mwf405687b_7401_44ec_a0d6_4a2b35c13e8a) = mwbd1d5bc3_d4b9_4aec_9b86_6f776da20a30 * mwf405687b_7401_44ec_a0d6_4a2b35c13e8a / mw88ca8d9a_f5cf_41bf_9d9d_fc48f6e1a19e
- Function_for_mw2ae288ab_7d03_4a84_a024_c711ad2b77e6(mw3667a5e1_02c9_44a0_acb4_b0431faa822d, mw88ca8d9a_f5cf_41bf_9d9d_fc48f6e1a19e, mwbd1d5bc3_d4b9_4aec_9b86_6f776da20a30) = mwbd1d5bc3_d4b9_4aec_9b86_6f776da20a30 * mw3667a5e1_02c9_44a0_acb4_b0431faa822d / mw88ca8d9a_f5cf_41bf_9d9d_fc48f6e1a19e
- Function_for_mw9629d028_fcc0_4886_9e4d_36eecdb0381d(mwbd1d5bc3_d4b9_4aec_9b86_6f776da20a30, mwe9501423_9fb4_494b_b5b6_288f3fcb17b5, mwf7796221_1fea_4274_a93e_c00adbf5778c) = mwbd1d5bc3_d4b9_4aec_9b86_6f776da20a30 * mwf7796221_1fea_4274_a93e_c00adbf5778c / mwe9501423_9fb4_494b_b5b6_288f3fcb17b5
- Function_for_mw14d351b9_623a_48e8_a21c_854411039120(mw53ffe9e6_beef_45c4_90a5_a79197ed506e, mwa2d8dd1c_bb9a_4552_8738_e24671651c1d, mwbd1d5bc3_d4b9_4aec_9b86_6f776da20a30) = mwbd1d5bc3_d4b9_4aec_9b86_6f776da20a30 * mwa2d8dd1c_bb9a_4552_8738_e24671651c1d / mw53ffe9e6_beef_45c4_90a5_a79197ed506e
- Function_for_mw5be6711a_526a_4a58_80c6_d353dcabdf87(mw2f3d48e0_c9c4_4a0e_aca3_9241eb573296, mwbd1d5bc3_d4b9_4aec_9b86_6f776da20a30, mwe9501423_9fb4_494b_b5b6_288f3fcb17b5) = mwbd1d5bc3_d4b9_4aec_9b86_6f776da20a30 * mw2f3d48e0_c9c4_4a0e_aca3_9241eb573296 / mwe9501423_9fb4_494b_b5b6_288f3fcb17b5
- Function_for_mwb1879013_5fcd_490c_8b01_eaf84df15b9a_1(mw1c4bc9c3_52ad_4ef7_bf7f_97b0e2101ead, mw1da111f2_a036_4392_8512_015005bdcbb7, mw53ffe9e6_beef_45c4_90a5_a79197ed506e, mwa09d6284_843e_404e_abbb_052fbb535197, mwf345ed7a_0622_403c_b816_c8749a2c9ded, mwf626e95e_543f_41e4_aad4_c6bf60ab345b) = (mwa09d6284_843e_404e_abbb_052fbb535197 * mwf626e95e_543f_41e4_aad4_c6bf60ab345b * mwf345ed7a_0622_403c_b816_c8749a2c9ded - mw1c4bc9c3_52ad_4ef7_bf7f_97b0e2101ead * mw1da111f2_a036_4392_8512_015005bdcbb7) / mw53ffe9e6_beef_45c4_90a5_a79197ed506e
- Function_for_mwa3cb4a9b_d628_4807_8847_bdcd9b40c7f1_1(mw1c4bc9c3_52ad_4ef7_bf7f_97b0e2101ead, mw2c9b0499_3325_4394_8af3_bbf653a944a0, mw5d764bb8_5693_4ac8_9557_f65992cc5eb0, mwa09d6284_843e_404e_abbb_052fbb535197, mwe9501423_9fb4_494b_b5b6_288f3fcb17b5, mwf7796221_1fea_4274_a93e_c00adbf5778c) = (mwa09d6284_843e_404e_abbb_052fbb535197 * mwf7796221_1fea_4274_a93e_c00adbf5778c * mw2c9b0499_3325_4394_8af3_bbf653a944a0 - mw1c4bc9c3_52ad_4ef7_bf7f_97b0e2101ead * mw5d764bb8_5693_4ac8_9557_f65992cc5eb0) / mwe9501423_9fb4_494b_b5b6_288f3fcb17b5
- Function_for_mw8fb6c0a7_b05d_4c2a_8866_77eb81f063d1_1(mw0adf3eb4_a196_4c48_b10d_4e9e9faaf9e1, mw1c4bc9c3_52ad_4ef7_bf7f_97b0e2101ead, mw3667a5e1_02c9_44a0_acb4_b0431faa822d, mw88ca8d9a_f5cf_41bf_9d9d_fc48f6e1a19e, mwa09d6284_843e_404e_abbb_052fbb535197, mwf405687b_7401_44ec_a0d6_4a2b35c13e8a) = (mwa09d6284_843e_404e_abbb_052fbb535197 * mw3667a5e1_02c9_44a0_acb4_b0431faa822d * mw0adf3eb4_a196_4c48_b10d_4e9e9faaf9e1 - mw1c4bc9c3_52ad_4ef7_bf7f_97b0e2101ead * mwf405687b_7401_44ec_a0d6_4a2b35c13e8a) / mw88ca8d9a_f5cf_41bf_9d9d_fc48f6e1a19e
- Function_for_reaction_41(kgp130Off, kgp130On, mw7becb5fe_8da8_4285_a821_0d77ad811b62, mw824bc3d4_1ac3_4912_9b51_8f14ff1c96b9, mw8c9107e6_f51d_442d_b2dc_2bfdbb8482ca, mwe9501423_9fb4_494b_b5b6_288f3fcb17b5) = (kgp130On * mw7becb5fe_8da8_4285_a821_0d77ad811b62 * mw8c9107e6_f51d_442d_b2dc_2bfdbb8482ca - kgp130Off * mw824bc3d4_1ac3_4912_9b51_8f14ff1c96b9) / mwe9501423_9fb4_494b_b5b6_288f3fcb17b5

Parameters
kRLOn = 0.384; kRLOff = 1.92; kgp130On = 20.52; kgp130Off = 1.026; kRAct = 155; kRint = 1.96; kRsynth = 0.0685; kRdeg (kRintBasal) = 0.1561; kIL6Synth (ksynthIL6) = 0.0063; kIL6Decay (kdegIL6) = 34.82; kCRPDecay (kdegCRP) = 0.36; mwfd291862_195f_4979_94b5_b4e5ae1b7d52 (KmSTATDephos) = 5.34
mwd36b0261_2480_4cab_9222_2cf8fb0e65dc (VmSTATDephos) = 0.62; mw1667a8e0_9d20_4e59_ba51_596148aba787 (VmRDephos) = 0.525; mwfcf06900_5f2f_4bb3_bb1f_12023612b8a8 (KmRDephos) = 155.3; mw9442cd0e_4d7c_4ba6_a695_f84919bdf569 (kcatSTATPhos) = 145; mwe8fc1900_f07d_468b_b5c8_15400a583c3d (KmSTATPhos) = 219; mw08950572_81b0_4570_b2e4_b9c3462c1425 (KmProtSynth) = 10; mw92d854a7_8aaf_458e_b5e2_20a63ce9b654 (VmProtSynth) = 330; mw862f1480_c60c_4863_a565_b2c1c77e238e (kCRPSecretion) = 0.5; mw65c85954_5ca0_4df2_9e22_ff2aa3fbe3f1 (ksynthCRP) = 0.42; mwc4c58db7_5535_4590_aaa5_bbc8ed53cdab (ksynthsR) = 0.1; mw88a75379_f9a1_4acc_baeb_94c32bb736a5 (kdegsR) = 0.3; mw1f41474c_c399_4a60_a53a_9926dd092e8d (ksynthsgp130) = 3.9
mwbcb5a310_9b67_405e_89ec_43d25e8cc93d (kdegsgp130) = 1; mwa8d72918_f6c2_4d81_bf3b_fc2b464d5e69 (ksynthIL6Gut) = 0.036; mw06241335_b5f2_47ed_bdcc_ef77b68a2b98 (kdegIL6Gut) = 1; mwce10678d_8197_408c_ad47_1daec8104cd8 (kdistTissueToSerum) = 0.8473; mwc67e1333_079a_4bea_9b4f_0a1b15ddd7bb (kdistSerumToTissue) = 1.2125; mw5832a2dc_ee18_44df_aa59_ccb21cb74df2 (kRShedding) = 0.0054; mwf44f7f27_5bb1_4c7f_8964_560fa5e1743a (kintActiveR) = 0.01; mwa09d6284_843e_404e_abbb_052fbb535197 (kIL6AbBind) = 1000; mw1c4bc9c3_52ad_4ef7_bf7f_97b0e2101ead (kIL6AbUnbind) = 2.5; mw640ca705_e089_4c64_a5f4_9562317e8c76 (kAbSerumToLiver) = 0.0208333; mw43ccad8c_cabf_4eaf_90d5_e06ae43be2cb (kAbLiverToSerum) = 0.0208333; mw9f83bdd3_3aa1_47ff_abd6_54e5ce60704a (kAbSerumToGut) = 0.0104167
mwa071fdbe_d498_4620_a7a4_940aa31c8161 (kAbGutToSerum) = 0.0208333; mw2c605ff5_50f5_45f2_a70c_53fcd866d14c (VSerum) = 2.88; mwc691d0d1_8c1b_4ce4_85c6_1315c42e97b1 (VLiver) = 2.88; mwa8283449_0e21_41a1_baac_ebf697b3555a (VGut) = 1.44; mw6729db10_c577_4319_b355_2e3f11c0f942 (VPeriph) = 0.576; mw434adaf5_cef0_4a33_9ad2_a4e49e1fd825 (QSerumLiver) = 0.06; mw6a5e10a9_d442_4dde_8ec3_6a26c9807374 (QSerumGut) = 0.03; mw1366c3b5_e79b_44a7_93cc_ee09d383eabf (QSerumPeriph) = 0.001; mwf67caf9d_2f4b_4986_abf2_e6090bbb72ce (kAbSerumToPeriph) = 0.000347222; mw4aea26f6_8860_414c_97f5_40d325196f2e (kAbPeriphToSerum) = 0.00173611; mwbd1d5bc3_d4b9_4aec_9b86_6f776da20a30 (kdegAb) = 0.0018; mw583e0056_50f9_47a5_b3c3_0571754b92fb (infusionTime) = 1
Dose = 300; ModelValue_48 (Initial for Dose) = 0; Metabolite_3 (Initial for CRP) = 221.064

Initial assignments
- mw640ca705_e089_4c64_a5f4_9562317e8c76 = mw434adaf5_cef0_4a33_9ad2_a4e49e1fd825 / mw2c605ff5_50f5_45f2_a70c_53fcd866d14c
- mw43ccad8c_cabf_4eaf_90d5_e06ae43be2cb = mw434adaf5_cef0_4a33_9ad2_a4e49e1fd825 / mwc691d0d1_8c1b_4ce4_85c6_1315c42e97b1
- mw9f83bdd3_3aa1_47ff_abd6_54e5ce60704a = mw6a5e10a9_d442_4dde_8ec3_6a26c9807374 / mw2c605ff5_50f5_45f2_a70c_53fcd866d14c
- mwa071fdbe_d498_4620_a7a4_940aa31c8161 = mw6a5e10a9_d442_4dde_8ec3_6a26c9807374 / mwa8283449_0e21_41a1_baac_ebf697b3555a
- mwf67caf9d_2f4b_4986_abf2_e6090bbb72ce = mw1366c3b5_e79b_44a7_93cc_ee09d383eabf / mw2c605ff5_50f5_45f2_a70c_53fcd866d14c
- mw4aea26f6_8860_414c_97f5_40d325196f2e = mw1366c3b5_e79b_44a7_93cc_ee09d383eabf / mw6729db10_c577_4319_b355_2e3f11c0f942
- Metabolite_3 = mw114aa90f_5f5b_4fe8_9406_361c8489b6a1
- ModelValue_48 = Dose

Events
- Week0: when time >= 0.1, set mwf345ed7a_0622_403c_b816_c8749a2c9ded = mwf345ed7a_0622_403c_b816_c8749a2c9ded + ModelValue_48 * 2.346
- Week4: when time >= 672, set mwf345ed7a_0622_403c_b816_c8749a2c9ded = mwf345ed7a_0622_403c_b816_c8749a2c9ded + ModelValue_48 * 2.346
- Week8: when time >= 1344, set mwf345ed7a_0622_403c_b816_c8749a2c9ded = mwf345ed7a_0622_403c_b816_c8749a2c9ded + ModelValue_48 * 2.346

This is Dwivedi2014 - Crohns IL6 Disease model - Anti-IL6 Antibody (BioModels BIOMD0000000535).

Organism: Homo sapiens
Publication: PMID 24402116
Annotated as: Reactome REACT_27307.1, DOID:8778, GO:0004915, GO:0007259

Dwivedi2014 - Crohns IL6 Disease model - Anti-IL6 Antibody
This model is comprised of four models:
[BIOMD0000000534] Healthy Volunteer model
[BIOMD0000000535] Crohn's Disease - IL-6 Antibody
[BIOMD0000000536] Crohn's Disease - sgp130FC
[BIOMD0000000537] Crohn's Disease - IL-6Ra Antibody
Possible avenues for Interleukin-6 (IL-6) inhibition in treating Crohn's disease are compared here. Each model refers to separate ligands. The system simulates differential activity of the ligands on the signalling of IL-6. This affects Signal Transducer and Activator of Transcription 3 (STAT3) activity on the production of biomarker C-Reactive Protein (CRP) expression.
Figures referring to this Crohn's Disease model are 4a, 4b, 4c and 5a.
This model is described in the article:
A multiscale model of interleukin-6-mediated immune regulation in Crohn's disease and its application in drug discovery and development.
Dwivedi G, Fitz L, Hegen M, Martin SW, Harrold J, Heatherington A, Li C.
CPT Pharmacometrics Syst Pharmacol 2014; 3: e89
Abstract:
In this study, we have developed a multiscale systems model of interleukin (IL)-6-mediated immune regulation in Crohn's disease, by integrating intracellular signaling with organ-level dynamics of pharmacological markers underlying the disease. This model was linked to a general pharmacokinetic model for therapeutic monoclonal antibodies and used to comparatively study various biotherapeutic strategies targeting IL-6-mediated signaling in Crohn's disease. Our work illustrates techniques to develop mechanistic models of disease biology to study drug-system interaction. Despite a sparse training data set, predictions of the model were qualitatively validated by clinical biomarker data from a pilot trial with tocilizumab. Model-based analysis suggests that strategies targeting IL-6, IL-6R?, or the IL-6/sIL-6R? complex are less effective at suppressing pharmacological markers of Crohn's than dual targeting the IL-6/sIL-6R? complex in addition to IL-6 or IL-6R?. The potential value of multiscale system pharmacology modeling in drug discovery and development is also discussed.CPT: Pharmacometrics & Systems Pharmacology (2014) 3, e89; doi:10.1038/psp.2013.64; advance online publication 8 January 2014. (part 2 of 2)